Source: MetaCyc pathway diagram

Processes:
1. acetoin + NAD+ + coenzyme A => acetyl-CoA + acetaldehyde + H+ + NADH
   catalysed by: acetoin dehydrogenase complex (AcoB, AcoC, AcoA, AcoL)

The pathway described above is: acetoin degradation

Identifier: PWY-6028
